Cardiotonic Agents
Rattus norvegicus, Comparative Toxicogenomics Database, MeSH D002316

Interactions in context:
- [[Niacin binds to Chromium] which co-treated with Cardiotonic Agents] results in increased expression of HMOX1 protein (PMID 16840737)
- [[Niacin binds to Chromium] which co-treated with Cardiotonic Agents] results in increased expression of HSPB1 protein (PMID 16840737)
